A KEGG BRITE hierarchy

## Molecularly targeted agents
Interleukin 2 receptor toxin
  Denileukin diftitox [ATC:L01XX29]
    D03682  Denileukin diftitox (USAN/INN)
Monoclonal antibody
  Edrecolomab [ATC:L01XC01]
    D03958  Edrecolomab (USAN/INN)
  Rituximab [ATC:L01XC02]
    D02994  Rituximab (genetical recombination) (JAN); Rituximab (USAN/INN)
  Trastuzumab [ATC:L01XC03]
    D03257  Trastuzumab (genetical recombination) (JAN); Trastuzumab (INN)
    D09980  Trastuzumab emtansine (USAN/INN)
  Alemtuzumab [ATC:L01XC04]
    D02802  Alemtuzumab (USAN/INN)
  Gemtuzumab [ATC:L01XC05]
    D03259  Gemtuzumab ozogamicin (genetical recombination) (JAN); Gemtuzumab ozogamicin (USAN); Gemtuzumab (INN)
  Cetuximab [ATC:L01XC06]
    D03455  Cetuximab (genetical recombination) (JAN); Cetuximab (USAN/INN)
  Bevacizumab [ATC:L01XC07]
    D06409  Bevacizumab (genetical recombination) (JAN)
  Panitumumab [ATC:L01XC08]
    D05350  Panitumumab (genetical recombination) (JAN); Panitumumab (USAN/INN)
  Catumaxomab [ATC:L01XC09]
    D09207  Catumaxomab (INN)
  Ofatumumab [ATC:L01XC10]
    D09314  Ofatumumab (genetical recombination) (JAN); Ofatumumab (USAN/INN)
  Ipilimumab [ATC:L01XC11]
    D04603  Ipilimumab (USAN/INN)
  Brentuximab [ATC:L01XC12]
    D09587  Brentuximab vedotin (USAN)
  Tositumomab/iodine (131I) tositumomab [ATC:V10XA53]
    D08622  Tositumomab 131 iodine
  Ibritumomab tiuxetan [ATC:V10XX02]
    D04489  Ibritumomab tiuxetan (genetical recombination) (JAN); Ibritumomab tiuxetan (USAN/INN)
mTOR kinase inhibitor
  Temsirolimus [ATC:L01XE09]
    D06068  Temsirolimus (JAN/USAN/INN)
  Everolimus [ATC:L01XE10]
    D02714  Everolimus (JAN/USAN/INN)
Proteosome inhibitor
  Bortezomib [ATC:L01XX32]
    D03150  Bortezomib (JAN/USAN/INN)
Receptor tyrosine kinase inhibitors
  Imatinib [ATC:L01XE01]
    D08066  Imatinib (INN)
    D01441  Imatinib mesilate (JAN); Imatinib mesylate (USAN)
  Gefitinib [ATC:L01XE02]
    D01977  Gefitinib (JAN/USAN/INN)
  Erlotinib [ATC:L01XE03]
    D07907  Erlotinib (INN)
    D04023  Erlotinib hydrochloride (JAN/USAN)
  Sunitinib [ATC:L01XE04]
    D08552  Sunitinib (INN)
    D06402  Sunitinib malate (JAN/USAN)
  Sorafenib [ATC:L01XE05]
    D08524  Sorafenib (USAN/INN)
    D06272  Sorafenib tosilate (JAN); Sorafenib tosylate (USAN)
  Dasatinib [ATC:L01XE06]
    D03658  Dasatinib (INN)
    D06414  Dasatinib hydrate (JAN); Dasatinib (USAN)
  Lapatinib [ATC:L01XE07]
    D08108  Lapatinib (INN)
    D04024  Lapatinib tosilate hydrate (JAN); Lapatinib ditosylate (USAN)
  Nilotinib [ATC:L01XE08]
    D08953  Nilotinib (USAN/INN)
    D06413  Nilotinib hydrochloride hydrate (JAN)
  Pazopanib [ATC:L01XE11]
    D05380  Pazopanib hydrochloride (JAN/USAN)
  Vemurafenib [ATC:L01XE15]
    D09996  Vemurafenib (USAN/INN)
  Crizotinib [ATC:L01XE16]
    D09731  Crizotinib (JAN/USAN/INN)
  Axitinib [ATC:L01XE17]
    D03218  Axitinib (JAN/USAN)
  Ruxolitinib [ATC:L01XE18]
    D09959  Ruxolitinib (USAN/INN)
    D09960  Ruxolitinib phosphate (JAN/USAN)
Retinoic acid receptor expression modification
  Tretinoin [ATC:L01XX14]
    D00094  Tretinoin (JAN/USP/INN)
    D01516  Tretinoin tocoferil (JAN)

## Hormones and hormone antagonist
Androgen
  Fluoxymesterone [ATC:G03BA01]
    D00327  Fluoxymesterone (JP16/USP/INN)
Androgen antagonist
  Flutamide [ATC:L02BB01]
    D00586  Flutamide (JP16/USP/INN)
  Nilutamide [ATC:L02BB02]
    D00965  Nilutamide (USAN/INN)
  Bicalutamide [ATC:L02BB03]
    D00961  Bicalutamide (JAN/USP/INN)
Aromatase inhibitor
  Aminoglutethimide [ATC:L02BG01]
    D00574  Aminoglutethimide (USP/INN)
  Formestane [ATC:L02BG02]
    D07260  Formestane (INN)
  Anastrozole [ATC:L02BG03]
    D00960  Anastrozole (JAN/USAN/INN)
  Letrozole [ATC:L02BG04]
    D00964  Letrozole (JAN/USP/INN)
  Vorozole [ATC:L02BG05]
    D03786  Vorozole (USAN/INN)
  Exemestane [ATC:L02BG06]
    D00963  Exemestane (JAN/USP/INN)
Corticosteroid
  Dexamethasone [ATC:A01AC02]
    D00292  Dexamethasone (JP16/USP/INN)
    D00975  Dexamethasone sodium phosphate (JAN/USP)
    D01510  Dexamethasone metasulfobenzoate sodium (JAN)
    D01615  Dexamethasone palmitate (JAN)
    D01632  Dexamethasone propionate (JAN); Dexamethasone dipropionate (USAN)
    D01948  Dexamethasone valerate (JAN)
    D02174  Dexamethasone acetate (JAN/USP)
    D02591  Dexamethasone acefurate (USAN/INN)
    D02592  Dexamethasone beloxil (USAN)
    D07073  Dexamethasone cipecilate (JAN/INN)
    D07796  Dexamethasone 21-acetate
    D07797  Dexamethasone isonicotinate
    D07798  Dexamethasone sodium hemisulfate
    D07799  Dexamethasone 21-tebutate
    D07800  Dexamethasone 21-valerate
    D07801  Dexamethasone phenylpropionate
    D07802  Dexamethasone phosphate
  Prednisone [ATC:A07EA03]
    C07370  Prednisone
    D00473  Prednisone (USP)
    D08416  Prednisone acetate
Estrogen
  Diethylstilbestrol [ATC:L02AA01]
    D00577  Diethylstilbestrol (USP/INN)
  Polyestradiol phosphate [ATC:L02AA02]
    D07434  Polyestradiol phosphate (INN)
  Ethinylestradiol [ATC:L02AA03]
    D00554  Ethinylestradiol (JP16/INN); Ethinyl estradiol (USP)
    D07928  Ethinylestradiol propanesulfonate
  Fosfestrol [ATC:L02AA04]
    D00946  Fosfestrol (JAN/INN); Diethylstilbestrol diphosphate (USP)
    D07826  Hexestrol diphosphate sodium
Estrogen antagonist
  Raloxifene [ATC:G03XC01]
    D08465  Raloxifene (INN)
    D02217  Raloxifene hydrochloride (JAN/USP)
  Tamoxifen [ATC:L02BA01]
    D08559  Tamoxifen (INN)
    D00966  Tamoxifen citrate (JP16/USP)
  Toremifene [ATC:L02BA02]
    D08620  Toremifene (INN)
    D00967  Toremifene citrate (JAN/USAN)
  Fulvestrant [ATC:L02BA03]
    D01161  Fulvestrant (JAN/USAN/INN)
Lutenizing hormone-releasing hormone agonist
  Buserelin [ATC:L02AE01]
    D07259  Buserelin (INN)
    D01831  Buserelin acetate (JAN/USAN)
  Leuprorelin [ATC:L02AE02]
    D08113  Leuprorelin (INN)
    D00989  Leuprorelin acetate (JAN); Leuprolide acetate (USAN)
  Goserelin [ATC:L02AE03]
    D04405  Goserelin (USAN/INN)
    D00573  Goserelin acetate (JAN)
  Triptorelin [ATC:L02AE04]
    D06247  Triptorelin (USAN/INN)
    D06248  Triptorelin pamoate (USAN)
    D08649  Triptorelin acetate
Polypeptide hormone release suppression
  Octreotide [ATC:H01CB02]
    D00442  Octreotide (USAN/INN)
    D02250  Octreotide acetate (JAN)
    D05230  Octreotide pamoate (USAN)
    D06495  Octreotide acetate (USAN)
Progestin
  Megestrol [ATC:L02AB01]
    D08167  Megestrol (INN)
    D00952  Megestrol acetate (USAN)
  Medroxyprogesterone [ATC:L02AB02]
    D08166  Medroxyprogesterone (INN)
    D00951  Medroxyprogesterone acetate (JAN/USP)
  Gestonorone [ATC:L02AB03]
    D01159  Gestonorone caproate (JAN/USAN)
Thyroid hormones
  Levothyroxine sodium [ATC:H03AA01]
    C08212  Levothyroxine sodium anhydrous
    D01010  Levothyroxine sodium hydrate (JP16); Levothyroxine sodium (USP)
  Liothyronine sodium [ATC:H03AA02]
    D01011  Liothyronine sodium (JP16/USAN)
Other hormone antagonists and related agents
  Abarelix [ATC:L02BX01]
    D02738  Abarelix (USAN/INN)
  Degarelix [ATC:L02BX02]
    D08901  Degarelix (INN/USAN)
    D08635  Degarelix acetate (USAN)
    D09400  Degarelix acetate (JAN)

## Biologic response modifiers
Interferones
  Interferon alfa-2a [ATC:L03AB04]
    D00745  Interferon alfa-2a (genetical recombination) (JAN); Interferon alfa-2a (USAN/INN)
  Interferon alfa-2b [ATC:L03AB05]
    D02745  Interferon alfa-2b (genetical recombination) (JAN); Interferon alfa-2b (USAN)
Interleukins
  Aldesleukin [ATC:L03AC01]
    D00748  Aldesleukin (USAN/INN)
  Oprelvekin [ATC:L03AC02]
    D05266  Oprelvekin (genetical recombination) (JAN); Oprelvekin (USAN/INN)
  Denileukin diftitox [ATC:L01XX29]
    D03682  Denileukin diftitox (USAN/INN)
Myeloid- and erythroid-stimulating factors
  Erythropoietin [ATC:B03XA01]
    D03231  Epoetin alfa (genetical recombination) (JAN); Epoetin alfa (USAN/INN)
    D03232  Epoetin beta (genetical recombination) (JAN); Epoetin beta (USAN/INN)
    D04032  Epoetin delta (USAN)
    D09737  Epoetin kappa (genetical recombination) (Epoetin alfa biosimilar 1) (JAN); Epoetin kappa (INN)
    D09998  Epoetin beta pegol (genetical recombination) (JAN)
    D10000  Epoetin epsilon (genetical recombination) (JAN); Epoetin epsilon (INN)
  Filgrastim [ATC:L03AA02]
    D03235  Filgrastim (genetical recombination) (JAN); Filgrastim (USAN/INN)
  Sargramostim [ATC:L03AA09]
    D05803  Sargramostim (genetical recombination) (JAN); Sargramostim (USAN/INN)
Nonspecific immunomodulation
  Thalidomide [ATC:L04AX02]
    D00754  Thalidomide (JAN/USP/INN)
  Lenalidomide [ATC:L04AX04]
    D04687  Lenalidomide (USAN/INN)
    D09813  Lenalidomide hydrate (JAN)

## Alkylating agents
Nitrogen mustard analogues
  Cyclophosphamide [ATC:L01AA01]
    D07760  Cyclophosphamide (INN)
    D00287  Cyclophosphamide hydrate (JP16); Cyclophosphamide (USP)
  Chlorambucil [ATC:L01AA02]
    D00266  Chlorambucil (USP/INN)
  Melphalan [ATC:L01AA03]
    D00369  Melphalan (JP16/USP/INN)
    D08173  Melphalan hydrochloride
  Chlormethine [ATC:L01AA05]
    D07671  Chlormethine (INN)
    D04872  Mechlorethamine hydrochloride (USP)
  Ifosfamide [ATC:L01AA06]
    D00343  Ifosfamide (JAN/USP/INN)
  Trofosfamide [ATC:L01AA07]
    D07252  Trofosfamide (INN)
  Prednimustine [ATC:L01AA08]
    D05602  Prednimustine (USAN/INN)
  Bendamustine [ATC:L01AA09]
    D07501  Bendamustine (INN)
    D07085  Bendamustine hydrochloride (JAN/USAN)
  Estramustine [ATC:L01XX11]
    D04066  Estramustine (USAN/INN)
    D02398  Estramustine phosphate sodium (USAN)
    D06397  Estramustine phosphate sodium hydrate (JAN)
Platinum compounds
  Cisplatin [ATC:L01XA01]
    D00275  Cisplatin (JP16/USP/INN)
  Carboplatin [ATC:L01XA02]
    D01363  Carboplatin (JAN/USP/INN)
  Oxaliplatin [ATC:L01XA03]
    D01790  Oxaliplatin (JAN/USAN/INN)
  Satraplatin [ATC:L01XA04]
    D05807  Satraplatin (USAN/INN)
Alkyl sulfonates
  Busulfan [ATC:L01AB01]
    D00248  Busulfan (JP16/USP/INN)
  Treosulfan [ATC:L01AB02]
    D07253  Treosulfan (INN)
  Mannosulfan [ATC:L01AB03]
    D07071  Mannosulfan (INN)
Ethylene imines
  Thiotepa [ATC:L01AC01]
    D00583  Thiotepa (JP16/USP/INN)
  Triaziquone [ATC:L01AC02]
    D07254  Triaziquone (INN)
  Carboquone [ATC:L01AC03]
    D01270  Carboquone (JAN/INN)
Nitrosoureas
  Carmustine [ATC:L01AD01]
    D00254  Carmustine (JAN/USAN/INN)
  Lomustine [ATC:L01AD02]
    D00363  Lomustine (USAN/INN)
  Semustine [ATC:L01AD03]
    D05822  Semustine (USAN/INN)
  Streptozocin [ATC:L01AD04]
    D05932  Streptozocin (USAN/INN)
  Fotemustine [ATC:L01AD05]
    D07255  Fotemustine (INN/BAN)
  Nimustine [ATC:L01AD06]
    D08276  Nimustine (INN)
    D01059  Nimustine hydrochloride (JAN)
  Ranimustine [ATC:L01AD07]
    D01760  Ranimustine (JAN/INN)
Epoxides
  Etoglucid [ATC:L01AG01]
    D07256  Etoglucid (INN)
Triazene
  Temozolomide [ATC:L01AX03]
    D06067  Temozolomide (JAN/USAN/INN)
  Dacarbazine [ATC:L01AX04]
    D00288  Dacarbazine (JAN/USP/INN)
    D07772  Dacarbazine citrate
Other alkylating agents
  Mitobronitol [ATC:L01AX01]
    D02020  Mitobronitol (JAN/INN)
  Pipobroman[ATC:L01AX02]
    D00467  Pipobroman (JAN/USAN/INN)

## Antimetabolites
Folic acid analogues
  Methotrexate [ATC:L01BA01]
    D00142  Methotrexate (JP16/USP/INN)
    D02115  Methotrexate sodium
  Raltitrexed [ATC:L01BA03]
    D01064  Raltitrexed (JAN/USAN/INN)
  Pemetrexed [ATC:L01BA04]
    D07472  Pemetrexed (INN)
    D03828  Pemetrexed disodium (USAN)
    D06503  Pemetrexed sodium hydrate (JAN)
  Pralatrexate[ATC:L01BA05]
    D05589  Pralatrexate (USAN/INN)
  Trimetrexate [ATC:P01AX07]
    D06238  Trimetrexate (USAN/INN)
    D06239  Trimetrexate glucuronate (USAN)
Purine analogues
  Mercaptopurine [ATC:L01BB02]
    D04931  Mercaptopurine (INN)
    D00161  Mercaptopurine hydrate (JP16); Mercaptopurine (USP)
  Tioguanine [ATC:L01BB03]
    D08603  Tioguanine (INN)
    D06109  Thioguanine (USP)
  Cladribine [ATC:L01BB04]
    D01370  Cladribine (JAN/USAN/INN)
  Fludarabine [ATC:L01BB05]
    D07966  Fludarabine (INN)
    D01907  Fludarabine phosphate (JAN/USP)
  Clofarabine [ATC:L01BB06]
    D03546  Clofarabine (JAN/USAN/INN)
  Nelarabine [ATC:L01BB07]
    D05134  Nelarabine (JAN/USAN/INN); Nelzarabine (USAN)
  Pentostatin [ATC:L01XX08]
    D00155  Pentostatin (JAN/USAN/INN)
Pyrimidine analogues
  Cytarabine [ATC:L01BC01]
    D00168  Cytarabine (JP16/USP/INN)
    D03046  Cytarabine ocfosphate hydrate (JAN)
    D03637  Cytarabine hydrochloride (USAN)
  Fluorouracil [ATC:L01BC02]
    D00584  Fluorouracil (JP16/USP/INN)
    D07974  Fluorouracil sodium salt
  Tegafur [ATC:L01BC03]
    D01244  Tegafur (JP16/USAN/INN)
  Carmofur [ATC:L01BC04]
    D01784  Carmofur (JP16/INN)
  Gemcitabine [ATC:L01BC05]
    D02368  Gemcitabine (USAN/INN)
    D01155  Gemcitabine hydrochloride (JAN/USAN)
  Capecitabine [ATC:L01BC06]
    D01223  Capecitabine (JAN/USAN/INN)
  Azacitidine [ATC:L01BC07]
    D03021  Azacitidine (JAN/USAN/INN)
  Decitabine [ATC:L01BC08]
    D03665  Decitabine (USAN/INN)
  Floxuridine
    D04197  Floxuridine (USP/INN)
  Tegafur, combinations [ATC:L01BC53]
    D02131  Tegafur - uracil mixt
    D06399  Tegafur - gimeracil - oteracil potassium mixt

## Natural products
Antibiotics
  Dactinomycin [ATC:L01DA01]
    D00214  Actinomycin D (JP16); Dactinomycin (USP)
  Doxorubicin [ATC:L01DB01]
    D03899  Doxorubicin (USAN/INN)
    D01275  Doxorubicin hydrochloride (JP16/USP)
  Daunorubicin [ATC:L01DB02]
    D07776  Daunorubicin (INN)
    D01264  Daunorubicin hydrochloride (JP16/USP)
  Epirubicin [ATC:L01DB03]
    D07901  Epirubicin (INN)
    D02214  Epirubicin hydrochloride (JP16/USAN)
  Aclarubicin [ATC:L01DB04]
    D02756  Aclarubicin (USAN/INN)
    D01911  Aclarubicin hydrochloride (JP16)
  Zorubicin [ATC:L01DB05]
    D06386  Zorubicin hydrochloride (USAN)
  Idarubicin [ATC:L01DB06]
    D08062  Idarubicin (INN)
    D01747  Idarubicin hydrochloride (JP16/USP)
  Mitoxantrone [ATC:L01DB07]
    D08224  Mitoxantrone (INN)
    D02166  Mitoxantrone hydrochloride (JAN/USP)
  Pirarubicin [ATC:L01DB08]
    D01885  Pirarubicin (JP16/INN)
    D08386  Pirarubicin hydrochloride
  Valrubicin [ATC:L01DB09]
    D02697  Valrubicin (USP/INN)
  Bleomycin [ATC:L01DC01]
    D07535  Bleomycin (INN)
    D02177  Bleomycin sulfate (JP16/USP)
    D03229  Bleomycin hydrochloride (JP16)
  Plicamycin [ATC:L01DC02]
    D00468  Plicamycin (USP/INN)
  Mitomycin [ATC:L01DC03]
    D00208  Mitomycin C (JP16); Mitomycin (USP/INN)
  Ixabepilone [ATC:L01DC04]
    D04645  Ixabepilone (JAN/USAN/INN)
  Amrubicin [ATC:L01DB10]
    D08854  Amrubicin (USAN/INN)
    D07100  Amrubicin hydrochloride (JAN/USAN)
  Pixantrone [ATC:L01DB11]
    D05522  Pixantrone (USAN/INN)
    D09654  Pixantrone dimaleate (USAN)
Enzyme
  Asparaginase [ATC:L01XX02]
    D02997  L-Asparaginase (JAN); Asparaginase (USAN)
Microtubule polymer stabilizer
  Paclitaxel [ATC:L01CD01]
    D00491  Paclitaxel (JAN/USP/INN)
  Docetaxel [ATC:L01CD02]
    D07866  Docetaxel (INN)
    D02165  Docetaxel hydrate (JAN); Docetaxel (USAN)
  Paclitaxel poliglumex [ATC:L01CD03]
    D05333  Paclitaxel poliglumex (USAN/INN)
  Cabazitaxel [ATC:L01CD04]
    D09755  Cabazitaxel (USAN/INN)
Mitotic inhibitor
  Vinblastine [ATC:L01CA01]
    D08675  Vinblastine (INN)
    D01068  Vinblastine sulfate (JP16/USP)
  Vincristine [ATC:L01CA02]
    D08679  Vincristine (INN)
    D02197  Vincristine sulfate (JP16/USP)
  Vindesine [ATC:L01CA03]
    D06304  Vindesine (USAN/INN)
    D01769  Vindesine sulfate (JAN/USAN)
  Vinorelbine [ATC:L01CA04]
    D08680  Vinorelbine (INN)
    D01935  Vinorelbine ditartrate (JAN); Vinorelbine tartrate (USP)
  Vinflunine [ATC:L01CA05]
    D09032  Vinflunine ditartrate (USAN)
  Eribulin [ATC:L01XX41]
    D08914  Eribulin mesilate (JAN); Eribulin mesylate (USAN)
Topoisomerase I inhibitors
  Topotecan [ATC:L01XX17]
    D08618  Topotecan (BAN)
    D02168  Nogitecan hydrochloride (JAN); Topotecan hydrochloride (USAN)
  Irinotecan [ATC:L01XX19]
    D08086  Irinotecan (INN)
    D01061  Irinotecan hydrochloride hydrate (JAN); Irinotecan hydrochloride (USAN)
Topoisomerase II inhibitors
  Etoposide [ATC:L01CB01]
    D00125  Etoposide (JP16/USP/INN)
    D04107  Etoposide phosphate (USAN)
  Teniposide [ATC:L01CB02]
    D02698  Teniposide (USAN/INN)
Colchicine derivatives
  Demecolcine [ATC:L01CC01]
    C11250  Demecolcine
Other natural products
  Trabectedin [ATC:L01CX01]
    D06199  Trabectedin (USAN/INN)

## Miscellaneous agents
Adrenocortical suppressant
  Mitotane [ATC:L01XX23]
    D00420  Mitotane (JAN/USP/INN)
Bisphosphonates
  Pamidronic acid [ATC:M05BA03]
    D07281  Pamidronic acid (INN)
    D00941  Pamidronate disodium hydrate (JAN); Pamidronate disodium (USAN)
  Zoledronic acid [ATC:M05BA08]
    D08689  Zoledronic acid (INN)
    D01968  Zoledronic acid hydrate (JAN); Zoledronic acid (USAN)
    D06378  Zoledronate disodium (USAN)
    D06379  Zoledronate trisodium (USAN)
Cytoprotector (reactive species antagonists)
  Mesna [ATC:V03AF01]
    D01459  Mesna (JAN/USAN/INN)
  Dexrazoxane [ATC:V03AF02]
    D03730  Dexrazoxane (USAN/INN)
    D07807  Dexrazoxane hydrochloride
  Amifostine [ATC:V03AF05]
    C06819  Amifostine
    D00226  Amifostine (USP)
Methylhydrazine derivative
  Procarbazine [ATC:L01XB01]
    D08423  Procarbazine (INN)
    D00478  Procarbazine hydrochloride (JP16/USP)
Platelet-reducing agent
  Anagrelide [ATC:L01XX35]
    D07455  Anagrelide (INN/BAN)
    D02933  Anagrelide hydrochloride (USAN)
Salt
  Arsenic trioxide [ATC:L01XX27]
    D02106  Arsenic trioxide (JP16/USAN)
Somatostatin analog
  Octreotide [ATC:H01CB02]
    D00442  Octreotide (USAN/INN)
    D02250  Octreotide acetate (JAN)
    D05230  Octreotide pamoate (USAN)
    D06495  Octreotide acetate (USAN)
Substituted melanine
  Altretamine [ATC:L01XX03]
    D02841  Altretamine (USP/INN)
Substitued urea
  Hydroxycarbamide [ATC:L01XX05]
    D00341  Hydroxycarbamide (JAN/INN); Hydroxyurea (USP)
Sensitizers used in photodynamic/radiation therapy
  Porfimer sodium [ATC:L01XD01]
    D03327  Porfimer sodium (JAN/USAN/INN)
  Methyl aminolevulinate [ATC:L01XD03]
    D08204  Methyl aminolevulinate
    D04988  Methyl aminolevulinate hydrochloride (USAN)
  Aminolevulinic acid [ATC:L01XD04]
    D07567  Aminolevulinic acid
    D02908  Aminolevulinic acid hydrochloride (JAN/USAN)
  Temoporfin [ATC:L01XD05]
    D06066  Temoporfin (USAN/INN)
  Efaproxiral [ATC:L01XD06]
    D03961  Efaproxiral (USAN/INN)
    D03962  Efaproxiral sodium (USAN)
Other antineoplastic agents
  Amascrine [ATC:L01XX01]
    D02321  Amsacrine (USAN/INN)
  Lonidamine [ATC:L01XX07]
    D07257  Lonidamine (INN)
  Miltefosine [ATC:L01XX09]
    D02494  Miltefosine (INN)
  Masprocol [ATC:L01XX10]
    D04862  Masoprocol (USAN/INN)
  Mitoguazone [ATC:L01XX16]
    D07258  Mitoguazone (INN)
  Tiazofurine [ATC:L01XX18]
    D06130  Tiazofurin (USAN); Tiazofurine (INN)
  Alitretinoin [ATC:L01XX22]
    D02815  Alitretinoin (USAN)
  Pegaspargase [ATC:L01XX24]
    D05387  Pegaspargase (USAN/INN)
  Bexarotene [ATC:L01XX25]
    D03106  Bexarotene (USAN/INN)
  Celecoxib [ATC:L01XX33]
    D00567  Celecoxib (JAN/USAN/INN)
  Oblimersen [ATC:L01XX36]
    D08290  Oblimersen (INN)
    D05216  Oblimersen sodium (USAN)
  Sitimagene ceradenovec [ATC:L01XX37]
    D09217  Sitimagene ceradenovec (INN)
  Vorinostat [ATC:L01XX38]
    D06320  Vorinostat (JAN/USAN)
  Romidepsin [ATC:L01XX39]
    D06637  Romidepsin (USAN/INN)
  Omacetaxine [ATC:L01XX40]
    D08956  Omacetaxine mepesuccinate (USAN)
  Panobinostat [ATC:L01XX42]
    D10019  Panobinostat lactate (JAN)

The hierarchy described above: Antineoplastics
KEGG BRITE hierarchy br08308
